Astemizole
Danio rerio, Comparative Toxicogenomics Database, MeSH D016589

Interactions in context:
- Astemizole binds to and results in decreased activity of KCNH2 protein (PMID 14678746)
